Gibberellin A8-catabolite (cpd08668) in ModelSEED biochemistry

formula C19H20O7, charge -2, mass 360.0; SMILES C=C1C[C@]23C[C@@]1(O)CC[C@H]2C1=CC(=O)[C@H](O)[C@@](C)(C(=O)[O-])[C@H]1[C@@H]3C(=O)[O-]; InChIKey NAOFYNMJUGRAFS-UWSJOQIXSA-L

Synonyms: GA8-catabolite

KEGG C11870; MetaCyc CPD-229

Formed in:
- Gibberellin A8 => 3 H+ + Gibberellin A8-catabolite (rxn04218, EC 1.14.11.13)
- O2 + 2-Oxoglutarate + Gibberellin A8 => H2O + CO2 + Succinate + H+ + Gibberellin A8-catabolite (rxn22149, EC 1.14.11.-)
- O2 + 2-Oxoglutarate + Gibberellin A8 => CO2 + Succinate + Gibberellin A8-catabolite (rxn30779)